N-(3-((2-hydroxynaphthalen-1-ylmethylene)amino)phenyl)-2-phenylpropionamide
Homo sapiens, Comparative Toxicogenomics Database, MeSH C539427

N-(3-((2-hydroxynaphthalen-1-ylmethylene)amino)phenyl)-2-phenylpropionamide results in decreased expression of protein:
- PTEN (PMID 25739523)

Interactions in context:
- [N-(3-((2-hydroxynaphthalen-1-ylmethylene)amino)phenyl)-2-phenylpropionamide results in decreased activity of SIRT1 protein] which results in decreased expression of FBXO32 mRNA (PMID 22146233)
- Resveratrol inhibits the reaction [N-(3-((2-hydroxynaphthalen-1-ylmethylene)amino)phenyl)-2-phenylpropionamide results in decreased expression of PTEN protein] (PMID 25739523)
